Gpr84 (MGI:MGI:1934129)
Organism: Mus musculus
Type: Gene Ontology causal activity model

Other statements:
- Gpr84 (part of signaling receptor complex) [sequence orthology: PMID 23382219]